Oncosuppressive mechanisms mediated by melatonin
Melatonin and Hippo Pathway: Is There Existing Cross-Talk?. Federica Lo Sardo, et al. Int J Mol Sci. 2017 Sep;18(9):1913. PMC5618562, F1

Oncosuppressive mechanisms mediated by melatonin. Melatonin (MLT) signaling has been shown to reduce the abundance and transcriptional activity of the NF-κB (nuclear factor kappa-light-chain-enhancer of activated B cells) transcription factor as well as to activate phosphorylation cascades mediated by mitogen-activated protein kinases (MAPKs) such as MEK1/2, ERK1/2, JNK, and p38. Both NF-κB inhibition and MAPKs activation in turn inhibit cell growth and motility, and promote apoptosis and DNA damage repair through mechanisms involving the accumulation of oncosuppressors such as p53, p27kip1, and p21, activation of DNA repair complexes such as P53/PML/H2AX on DNA damage sites, and transcriptional control of genes involved in the cell cycle, apoptosis, and invasiveness. Even though it is still a matter of debate, there is the possibility that melatonin can also bind to nuclear receptors RZR/ROR, controlling the transcription of RORE (ROR response Elements) on genes of the retinoic acid response, among which are several genes controlling cell cycle progression and cell growth (p21, 5-lipoxygenase, and others). Finally, melatonin can bind to the intracellular protein calmodulin (CaM) and reduce the Estrogen Receptor α (ERα) response in ER positive cells by impairing the formation of a proper E2–ERα–CaM complex on Estrogen Receptor Elements (EREs) on target genes. Arrows indicate activation, while dashed and blunt lines indicate inhibition. Activation indicates an increase in protein or activity levels, while inhibition indicates a decrease in protein or activity levels.
